O1c-O2c:*-P1b:P1b-P1b (part 2 of 3)
KEGG reaction class RC00002 (atom-type changes at the reaction centre, the different atoms and the matched atoms)

## Reactions
* ATP + Myosin light chain <=> ADP + Myosin light chain phosphate (R03150)
* ATP + L-Fucose <=> ADP + L-Fucose 1-phosphate (R03161)
* D-Tagatose 6-phosphate + ATP <=> D-Tagatose 1,6-bisphosphate + ADP (R03236)
* CTP + D-Tagatose 6-phosphate <=> CDP + D-Tagatose 1,6-bisphosphate (R03237)
* UTP + D-Tagatose 6-phosphate <=> UDP + D-Tagatose 1,6-bisphosphate (R03238)
* ITP + D-Tagatose 6-phosphate <=> IDP + D-Tagatose 1,6-bisphosphate (R03239)
* ATP + L-Fuculose <=> ADP + L-Fuculose 1-phosphate (R03241)
* ATP + (R)-5-Phosphomevalonate <=> ADP + (R)-5-Diphosphomevalonate (R03245)
* ATP + Nucleoside 5'-phosphate <=> AMP + 5'-Phosphonucleoside 3'-diphosphate (R03258)
* ATP + beta-Adrenergic receptor <=> ADP + Phospho-beta-adrenergic receptor (R03274)
* ATP + Pseudouridine <=> ADP + Pseudouridine 5'-phosphate (R03315)
* GTP + alpha-D-Hexose 1-phosphate <=> Diphosphate + GDPhexose (R03318)
* Nicotinate D-ribonucleotide + ADP <=> Nicotinate D-ribonucleoside + ATP (R03347)
* ATP + 1-Phosphatidyl-D-myo-inositol <=> ADP + 1-Phosphatidyl-1D-myo-inositol 4-phosphate (R03361)
* ATP + 1-Phosphatidyl-D-myo-inositol <=> ADP + 1-Phosphatidyl-1D-myo-inositol 3-phosphate (R03362)
* CTP + N-Methylethanolamine phosphate <=> Diphosphate + CDP-N-methylethanolamine (R03375)
* GTP + L-Hydroxylysine <=> GDP + 5-Phosphooxy-L-lysine (R03378)
* ATP + 1-Amino-1-deoxy-scyllo-inositol <=> ADP + 1-Amino-1-deoxy-scyllo-inositol 4-phosphate (R03384)
* ATP + 2-Dehydro-3-deoxy-D-galactonate <=> ADP + 2-Dehydro-3-deoxy-6-phospho-D-galactonate (R03387)
* ATP + Dihydrostreptomycin 6-phosphate <=> ADP + Dihydrostreptomycin 3'alpha,6-bisphosphate (R03395)
* Guanosine 3'-diphosphate 5'-triphosphate + H2O <=> Guanosine 3',5'-bis(diphosphate) + Orthophosphate (R03409)
* ATP + 1D-myo-Inositol 1,3,4-trisphosphate <=> ADP + 1D-myo-Inositol 1,3,4,5-tetrakisphosphate (R03428)
* ATP + 1D-myo-Inositol 1,3,4-trisphosphate <=> ADP + 1D-myo-Inositol 1,3,4,6-tetrakisphosphate (R03429)
* ATP + D-myo-Inositol 1,4,5-trisphosphate <=> ADP + 1D-myo-Inositol 1,3,4,5-tetrakisphosphate (R03433)
* ATP + [Pyruvate dehydrogenase (acetyl-transferring)] <=> ADP + [Pyruvate dehydrogenase (acetyl-transferring)] phosphate (R03449)
* ATP + 1-Phosphatidyl-1D-myo-inositol 4-phosphate <=> ADP + 1-Phosphatidyl-D-myo-inositol 4,5-bisphosphate (R03469)
* ATP + 4-Amino-5-hydroxymethyl-2-methylpyrimidine <=> ADP + 4-Amino-2-methyl-5-(phosphooxymethyl)pyrimidine (R03471)
* ATP + 1D-myo-Inositol 1,3,4,6-tetrakisphosphate <=> ADP + 1D-myo-Inositol 1,3,4,5,6-pentakisphosphate (R03478)
* ATP + 1D-myo-Inositol 3,4,5,6-tetrakisphosphate <=> ADP + 1D-myo-Inositol 1,3,4,5,6-pentakisphosphate (R03479)
* ATP + 6-(Hydroxymethyl)-7,8-dihydropterin <=> AMP + 6-Hydroxymethyl-7,8-dihydropterin diphosphate (R03503)
* ATP + [3-Methyl-2-oxobutanoate dehydrogenase (2-methylpropanoyl-transferring)] <=> ADP + [3-Methyl-2-oxobutanoate dehydrogenase (2-methylpropanoyl-transferring)] phosphate (R03516)
* ATP + dIDP <=> ADP + dITP (R03530)
* dITP + H2O <=> 2'-Deoxyinosine 5'-phosphate + Diphosphate (R03531)
* ADP-sugar + H2O <=> AMP + alpha-D-Aldose 1-phosphate (R03570)
* ATP + D-Allose <=> ADP + D-Allose 6-phosphate (R03576)
* ATP + Hydrogen selenide + H2O <=> AMP + Selenophosphoric acid + Orthophosphate (R03595)
* ATP + Viomycin <=> ADP + O-Phosphoviomycin (R03607)
* ATP + Protamine <=> ADP + O-Phosphoprotamine (R03632)
* ATP + D-Lombricine <=> ADP + N-Phospho-D-lombricine (R03691)
* ATP + tau-Protein <=> ADP + O-Phospho-tau-protein (R03744)
* ATP + Acylglycerol <=> ADP + Acyl-sn-glycerol 3-phosphate (R03754)
* ATP + D-Hamamelose <=> ADP + D-Hamamelose 2(1)-phosphate (R03766)
* ATP + Hygromycin B <=> ADP + 7''-O-Phosphohygromycin (R03770)
* ATP + Oleandomycin <=> ADP + Oleandomycin 2'-O-phosphate (R03780)
* ATP + Taurocyamine <=> ADP + N-Phosphotaurocyamine (R03785)
* ATP + Sedoheptulose <=> ADP + Sedoheptulose 1-phosphate (R03819)
* GTP + (5')ppPur-mRNA <=> Diphosphate + G(5')pppPur-mRNA (R03828)
* ATP + 5'-Dephospho-DNA <=> ADP + 5'-Phospho-DNA (R03840)
* ATP + beta-D-Fructose <=> ADP + beta-D-Fructose 6-phosphate (R03920)
* GDP-mannose + Phosphomannan <=> GMP + Phosphomannan mannosephosphate (R03924)
* ATP + Hypotaurocyamine <=> ADP + N-Phosphohypotaurocyamine (R03939)
* ATP + O-Alkylglycerone <=> ADP + O-Alkylglycerone phosphate (R03944)
* ATP + 2-Methylpropanoate <=> ADP + 2-Methylpropanoyl phosphate (R04002)
* ATP + Myosin heavy chain <=> ADP + Myosin heavy-chain phosphate (R04023)
* 1-(5-Phospho-D-ribosyl)-ATP + H2O <=> Phosphoribosyl-AMP + Diphosphate (R04035)
* ATP + 1-Alkyl-sn-glycerol <=> ADP + 1-Alkyl-sn-glycero-3-phosphate (R04126)
* ATP + 5-Methylthio-D-ribose <=> ADP + S-Methyl-5-thio-D-ribose 1-phosphate (R04143)
* UDP-glucose + D-Mannosylglycoprotein <=> UMP + 6-(D-Glucose-1-phospho)-D-mannosylglycoprotein (R04179)
* ATP + Deoxy-5-methylcytidylate <=> ADP + 5-Methyldeoxycytidine diphosphate (R04235)
* CTP + 2-Aminoethylphosphonate <=> Diphosphate + CMP-2-aminoethylphosphonate (R04247)
* ATP + Deoxynucleoside 5'-phosphate <=> ADP + 2'-Deoxyribonucleoside diphosphate (R04267)
* Dolichyl diphosphooligosaccharide + H2O <=> Oligosaccharide phosphate + Dolichyl phosphate (R04272)
* ATP + [Tyrosine-3-monoxygenase] <=> ADP + Phospho-[tyrosine-3-monoxygenase] (R04275)
* UDP-N-acetyl-alpha-D-glucosamine + Lysosomal-enzyme D-mannose <=> UMP + Lysosomal-enzyme N-acetyl-D-glucosaminyl-phospho-D-mannose (R04291)
* CDP-choline + 1-Alkyl-2-acetyl-sn-glycerol <=> CMP + 2-Acetyl-1-alkyl-sn-glycero-3-phosphocholine (R04321)
* ATP + [DNA-directed RNA polymerase] <=> ADP + Phospho-[DNA-directed RNA polymerase] (R04358)
* 7-Methylguanosine 5'-triphospho-5'-oligonucleotide + H2O <=> 7-Methylguanosine 5'-phosphate + Oligonucleotide 5'-diphosphate (R04368)
* ATP + Guanidinoethyl methyl phosphate <=> ADP + N'-Phosphoguanidinoethyl methyl phosphate (R04388)
* ATP + N-((R)-Pantothenoyl)-L-cysteine <=> ADP + (R)-4'-Phosphopantothenoyl-L-cysteine (R04391)
* ATP + [Isocitrate dehydrogenase (NADP+)] <=> ADP + [Isocitrate dehydrogenase (NADP+)] phosphate (R04401)
* ATP + Low-density lipoprotein L-serine <=> ADP + Low-density lipoprotein O-phospho-L-serine (R04403)
* ATP + 5-(2-Hydroxyethyl)-4-methylthiazole <=> ADP + 4-Methyl-5-(2-phosphooxyethyl)thiazole (R04448)
* 1-Phosphatidyl-1D-myo-inositol 3-phosphate + 2 ATP <=> Phosphatidylinositol-3,4,5-trisphosphate + 2 ADP (R04504)
* ATP + 4-Amino-2-methyl-5-(phosphooxymethyl)pyrimidine <=> ADP + 4-Amino-5-hydroxymethyl-2-methylpyrimidine diphosphate (R04509)
* ATP + 1-Phosphatidyl-D-myo-inositol 4,5-bisphosphate <=> ADP + Phosphatidylinositol-3,4,5-trisphosphate (R04545)
* UDP-2,3-bis(3-hydroxytetradecanoyl)glucosamine + H2O <=> UMP + Lipid X (R04549)
* ATP + [Hydroxymethylglutaryl-CoA reductase (NADPH)] <=> ADP + [Hydroxymethylglutaryl-CoA reductase (NADPH)] phosphate (R04555)
* ATP + Dephospho-[[hydroxymethylglutaryl-CoA reductase (NADPH)]kinase] <=> ADP + [[Hydroxymethylglutaryl-CoA reductase (NADPH)]kinase] (R04589)
* 7,8-Dihydroneopterin 3'-triphosphate + H2O <=> Dihydroneopterin phosphate + Diphosphate (R04638)
* ATP + Lipid A disaccharide <=> ADP + 2,3,2'3'-Tetrakis(3-hydroxytetradecanoyl)-D-glucosaminyl-1,6-beta-D-glucosamine 1,4'-bisphosphate (R04657)
* ATP + beta-D-Fructose 6-phosphate <=> ADP + beta-D-Fructose 1,6-bisphosphate (R04779)
* CMP-2-aminoethylphosphonate + 1,2-Diacyl-sn-glycerol <=> CMP + Diacylglyceryl-2-aminoethylphosphonate (R04920)
* CMP-2-aminoethylphosphonate + N-Acylsphingosine <=> Ceramide 2-aminoethylphosphonate + CMP (R04921)
* CMP-N-trimethyl-2-aminoethylphosphonate + 1,2-Diacyl-sn-glycerol <=> CMP + Diacylglyceryl-N-trimethyl-2-aminoethylphosphonate (R04922)
* ATP + Adenylyl selenate <=> ADP + 3'-Phosphoadenylyl selenate (R04928)
* 16 ATP + Nitrogen + 8 Reduced ferredoxin + 8 H+ + 16 H2O <=> 16 Orthophosphate + 16 ADP + 8 Oxidized ferredoxin + 2 Ammonia + Hydrogen (R05185)
* 16 ATP + Nitrogen + 4 Reduced flavodoxin + 16 H2O <=> 16 Orthophosphate + 16 ADP + 4 Oxidized flavodoxin + 2 Ammonia + Hydrogen (R05186)
* Phytic acid + ADP <=> 1D-myo-Inositol 1,3,4,5,6-pentakisphosphate + ATP (R05202)
* Adenosyl cobinamide + ATP <=> Adenosyl cobinamide phosphate + ADP (R05221)
* Adenosyl cobinamide phosphate + GTP <=> Adenosine-GDP-cobinamide + Diphosphate (R05222)
* Cobamide coenzyme + GMP <=> Adenosine-GDP-cobinamide + alpha-Ribazole (R05223)
* Phenol + ATP + H2O <=> Phenolic phosphate + AMP + Orthophosphate (R05625)
* ATP + di-trans,poly-cis-Undecaprenol <=> ADP + di-trans,poly-cis-Undecaprenyl phosphate (R05626)
* di-trans,poly-cis-Undecaprenyl diphosphate + H2O <=> di-trans,poly-cis-Undecaprenyl phosphate + Orthophosphate (R05627)
* UDPMurNAc(oyl-L-Ala-D-gamma-Glu-L-Lys-D-Ala-D-Ala) + di-trans,poly-cis-Undecaprenyl phosphate <=> UMP + MurAc(oyl-L-Ala-D-gamma-Glu-L-Lys-D-Ala-D-Ala)-diphospho-undecaprenol (R05629)
* UDP-N-acetylmuramoyl-L-alanyl-D-glutamyl-6-carboxy-L-lysyl-D-alanyl-D-alanine + di-trans,poly-cis-Undecaprenyl phosphate <=> UMP + Undecaprenyl-diphospho-N-acetylmuramoyl-L-alanyl-D-glutamyl-meso-2,6-diaminopimeloyl-D-alanyl-D-alanine (R05630)
* 2-C-Methyl-D-erythritol 4-phosphate + CTP <=> 4-(Cytidine 5'-diphospho)-2-C-methyl-D-erythritol + Diphosphate (R05633)
* 4-(Cytidine 5'-diphospho)-2-C-methyl-D-erythritol + ATP <=> 2-Phospho-4-(cytidine 5'-diphospho)-2-C-methyl-D-erythritol + ADP (R05634)
* 2-Phospho-4-(cytidine 5'-diphospho)-2-C-methyl-D-erythritol <=> 2-C-Methyl-D-erythritol 2,4-cyclodiphosphate + CMP (R05637)
* ATP + D-glycero-beta-D-manno-Heptose 1-phosphate <=> Diphosphate + ADP-D-glycero-beta-D-manno-heptose (R05644)
* ATP + D-glycero-beta-D-manno-Heptose 7-phosphate <=> ADP + D-glycero-beta-D-manno-Heptose 1,7-bisphosphate (R05646)
* 2-Deoxy-5-keto-D-gluconic acid + ATP <=> 2-Deoxy-5-keto-D-gluconic acid 6-phosphate + ADP (R05661)
* 3'-Keto-3'-deoxy-ATP <=> 3'-Keto-3'-deoxy-AMP + Diphosphate (R05669)
* 5-PP-InsP5 + H2O <=> Phytic acid + Orthophosphate (R05779)
* CDP-diacylglycerol + Choline <=> CMP + Phosphatidylcholine (R05794)
* ATP + 1-Phosphatidyl-1D-myo-inositol 4-phosphate <=> ADP + 1-Phosphatidyl-1D-myo-inositol 3,4-bisphosphate (R05795)
* ATP + Phytic acid <=> ADP + 1-Diphosinositol pentakisphosphate (R05799)
* ATP + D-myo-Inositol 1,4,5-trisphosphate <=> ADP + 1D-myo-Inositol 1,4,5,6-tetrakisphosphate (R05800)
* ATP + 1D-myo-Inositol 1,4,5,6-tetrakisphosphate <=> ADP + 1D-myo-Inositol 1,3,4,5,6-pentakisphosphate (R05801)
* ATP + 1-Phosphatidyl-1D-myo-inositol 3-phosphate <=> ADP + 1-Phosphatidyl-1D-myo-inositol 3,5-bisphosphate (R05802)
* ATP + 1-Phosphatidyl-1D-myo-inositol 5-phosphate <=> ADP + 1-Phosphatidyl-D-myo-inositol 4,5-bisphosphate (R05803)
* ADP + D-Glucose <=> AMP + D-Glucose 6-phosphate (R05804)
* ADP + D-Fructose 6-phosphate <=> AMP + D-Fructose 1,6-bisphosphate (R05805)
* ATP + Deoxynucleoside <=> ADP + Deoxynucleoside 5'-phosphate (R05806)
* UDP-N-acetyl-alpha-D-glucosamine + Dolichyl phosphate <=> UMP + N-Acetyl-D-glucosaminyldiphosphodolichol (R05969)
* CDP-ethanolamine + 1-Alkyl-2-acylglycerol <=> CMP + 1-Alkyl-2-acylglycerophosphoethanolamine (R06364)
* L-Threonine + ATP <=> L-Threonine O-3-phosphate + ADP (R06531)
* Adenosyl cobinamide + GTP <=> Adenosyl cobinamide phosphate + GDP (R06558)
* ATP + Kanosamine <=> ADP + Kanosamine 6-phosphate (R06588)
* D-Ribose 1,5-bisphosphate + ATP <=> 5-Phospho-alpha-D-ribose 1-diphosphate + ADP (R06836)
* ATP + Lombricine <=> ADP + N-Phospholombricine (R06976)
* 3-Dehydro-L-gulonate + ATP <=> 3-Dehydro-L-gulonate 6-phosphate + ADP (R07127)
* ATP + myo-Inositol <=> ADP + 1D-myo-Inositol 3-phosphate (R07279)
* O-1-Alk-1-enyl-2-acyl-sn-glycero-3-phosphoethanolamine + CMP <=> 1-Alkenyl-2-acylglycerol + CDP-ethanolamine (R07384)
* 1-Alkyl-2-acylglycerol + CDP-choline <=> 1-Radyl-2-acyl-sn-glycero-3-phosphocholine + CMP (R07389)
* FAD <=> AMP + Riboflavin cyclic-4',5'-phosphate (R07636)
* 2 ATP + HCO3- + Ammonia <=> 2 ADP + Orthophosphate + Carbamoyl phosphate (R07641)
* GDP-L-galactose + D-Mannose 1-phosphate <=> beta-L-Galactose 1-phosphate + GDP-mannose (R07678)
* Isopentenyladenosine-5'-triphosphate + H2O <=> Isopentenyladenosine-5'-diphosphate + Orthophosphate (R08061)
* Isopentenyladenosine-5'-diphosphate + H2O <=> N6-(delta2-Isopentenyl)-adenosine 5'-monophosphate + Orthophosphate (R08062)
* trans-Zeatin riboside triphosphate + H2O <=> trans-Zeatin riboside diphosphate + Orthophosphate (R08063)
* trans-Zeatin riboside diphosphate + H2O <=> trans-Zeatin riboside monophosphate + Orthophosphate (R08064)
* Fructoselysine + ATP <=> Fructoselysine 6-phosphate + ADP (R08124)
* (10S)-Juvenile hormone III diol + ATP <=> (10S)-Juvenile hormone III diol phosphate + ADP (R08154)
* 7-Mercaptoheptanoylthreonine + ATP <=> Coenzyme B + ADP (R08217)
* L-Seryl-tRNA(Sec) + ATP <=> O-Phosphoseryl-tRNA(Sec) + ADP (R08223)
* 5-Fluorouridine + ATP <=> 5-Fluorouridine monophosphate + ADP (R08232)
* 5-Fluorodeoxyuridine + ATP <=> 5-Fluorodeoxyuridine monophosphate + ADP (R08233)
* 6-Thioinosine-5'-monophosphate + ATP <=> 6-Mercaptopurine ribonucleoside 5'-diphosphate + ADP (R08241)
* 6-Mercaptopurine ribonucleoside 5'-diphosphate + ATP <=> 6-Mercaptopurine ribonucleoside triphosphate + ADP (R08242)
* 6-Mercaptopurine ribonucleoside triphosphate + H2O <=> 6-Thioinosine-5'-monophosphate + Diphosphate (R08243)
* ADP + D-Glucose 1-phosphate <=> Orthophosphate + ADP-glucose (R08515)
* D-Glycerate + ATP <=> 2-Phospho-D-glycerate + ADP (R08572)
* CTP + Riboflavin <=> CDP + FMN (R08574)
* ATP + 1D-1-Guanidino-3-amino-1,3-dideoxy-scyllo-inositol <=> ADP + N1-Amidinostreptamine 6-phosphate (R08844)
* UDP-N-acetyl-alpha-D-glucosamine + di-trans,poly-cis-Undecaprenyl phosphate <=> N-Acetyl-D-glucosaminyldiphosphoundecaprenol + UMP (R08856)
* Phosphonoformate + CTP <=> Phosphonoformyl-CMP + Diphosphate (R08867)
* Phosphonoformyl-CMP + 3-Phospho-D-glycerate <=> 1-Carboxyvinyl carboxyphosphonate + CMP + Orthophosphate (R08887)
* ATP + N-Acetyl-D-hexosamine <=> ADP + N-Acetyl-alpha-D-hexosamine 1-phosphate (R08962)
* ATP + 5-PP-InsP5 <=> ADP + 1D-myo-Inositol 1,5-bis(diphosphate) 2,3,4,6-tetrakisphosphate (R08964)
* CTP + 2,3-Bis-(O-geranylgeranyl)-sn-glycerol 1-phosphate <=> Diphosphate + CDP-2,3-bis-(O-geranylgeranyl)-sn-glycerol (R08966)
* N-Acetyl-D-galactosamine + ATP <=> N-Acetyl-alpha-D-galactosamine 1-phosphate + ADP (R08967)
* N-Acetyl-D-glucosamine + ATP <=> N-Acetyl-alpha-D-glucosamine 1-phosphate + ADP (R08968)
* beta-D-Fructose 6-phosphate + ADP <=> beta-D-Fructose 1,6-bisphosphate + AMP (R09084)
* alpha-D-Glucose + ADP <=> alpha-D-Glucose 6-phosphate + AMP (R09085)
* beta-D-Glucose + ADP <=> beta-D-Glucose 6-phosphate + AMP (R09086)
* ATP + Phytic acid <=> ADP + 5-PP-InsP5 (R09087)
* ATP + (R)-Pantoate <=> ADP + (R)-4-Phosphopantoate (R09378)
* (2S)-2-Phospholactate + GTP <=> (2S)-Lactyl-2-diphospho-5'-guanosine + Diphosphate (R09397)
* 7,8-Didemethyl-8-hydroxy-5-deazariboflavin + (2S)-Lactyl-2-diphospho-5'-guanosine <=> Coenzyme F420-0 + GMP (R09398)
* CDP-choline + H2O <=> CMP + Choline phosphate (R09538)
* ATP + 1,6-Anhydro-N-acetyl-beta-muramate + H2O <=> ADP + N-Acetyl-beta-muramate 6-phosphate (R09640)
* UDP-glucose + di-trans,poly-cis-Undecaprenyl phosphate <=> UMP + alpha-D-Glucopyranosyl-diphospho-ditrans,octacis-undecaprenol (R09641)
* UDP-D-xylose + 3-O-alpha-D-Mannopyranosyl-alpha-D-mannopyranose <=> UMP + 3-O-(6-O-alpha-D-Xylosylphospho-alpha-D-mannopyranosyl)-alpha-D-mannopyranose (R09642)
* 1,2-Diacyl-sn-glycerol 3-diphosphate + H2O <=> Phosphatidate + Orthophosphate (R09644)
* CTP + 1D-myo-Inositol 3-phosphate <=> Diphosphate + CDP-1L-myo-inositol (R09669)
* CDP-1L-myo-inositol + 1D-myo-Inositol 3-phosphate <=> CMP + Bis(1L-myo-inositol)-3,1'-phosphate 1-phosphate (R09670)
* ATP + Molybdopterin <=> Diphosphate + Adenylated molybdopterin (R09726)
* ATP + Hygromycin B <=> ADP + 4-O-Phosphohygromycin B (R09729)
* GDP-glucose + Orthophosphate <=> D-Glucose 1-phosphate + GDP (R09752)
* 3-Deoxy-D-manno-octulosonyl-lipid IV(A) + ATP <=> 4-O-Phospho-alpha-Kdo-(2->6)-lipid IVA + ADP (R09767)
* D-glycero-alpha-D-manno-Heptose 7-phosphate + ATP <=> D-glycero-alpha-D-manno-Heptose 1,7-bisphosphate + ADP (R09770)
* D-glycero-alpha-D-manno-Heptose 1-phosphate + GTP <=> GDP-D-glycero-alpha-D-manno-heptose + Diphosphate (R09772)
* LysW-gamma-L-alpha-aminoadipate + ATP <=> LysW-gamma-L-alpha-aminoadipyl 6-phosphate + ADP (R09776)
* 8-Oxo-dGTP + H2O <=> 8-Oxo-dGMP + Diphosphate (R09832)
* 2-Hydroxy-dATP + H2O <=> 2-Hydroxy-dAMP + Diphosphate (R09833)
* (2E,6E)-Farnesol + CTP <=> trans,trans-Farnesyl phosphate + CDP (R09849)
* trans,trans-Farnesyl phosphate + CTP <=> trans,trans-Farnesyl diphosphate + CDP (R09850)
* 8-Oxo-dGDP + H2O <=> 8-Oxo-dGMP + Orthophosphate (R09877)
* P1,P6-Bis(5'-adenosyl)hexaphosphate + H2O <=> 2 ATP (R09879)
* Bis(5'-adenosyl) pentaphosphate + H2O <=> ATP + ADP (R09880)
* P1,P6-Bis(5'-adenosyl)hexaphosphate + H2O <=> Adenosine 5'-pentaphosphate + AMP (R09881)
* Bis(5'-adenosyl) pentaphosphate + H2O <=> Adenosine tetraphosphate + AMP (R09882)
* CTP + 1,2-Diacyl-sn-glycerol <=> CDP + Phosphatidate (R09944)
* ATP + Maltose <=> ADP + alpha-Maltose 1-phosphate (R09945)
* ATP + UDP-N-acetyl-alpha-D-glucosamine <=> ADP + UDP-N-acetyl-alpha-D-glucosamine 3'-phosphate (R09946)
* 2 ATP + D-myo-Inositol 1,4,5-trisphosphate <=> 2 ADP + 1D-myo-Inositol 1,3,4,5,6-pentakisphosphate (R10065)
* ATP + Isopentenyl phosphate <=> ADP + Isopentenyl diphosphate (R10093)
* UDP-N-acetyl-alpha-D-glucosamine + Decaprenol phosphate <=> UMP + N-Acetyl-alpha-D-glucosaminyl-diphospho-trans,octacis-decaprenol (R10137)
* UTP + N-Acetyl-alpha-D-galactosamine 1-phosphate <=> Diphosphate + UDP-N-acetyl-D-galactosamine (R10183)
* UDP-N,N'-diacetylbacillosamine + tritrans,heptacis-Undecaprenyl phosphate <=> UMP + N,N'-Diacetyl-alpha-D-bacillosaminyldiphospho-tritrans,heptacis-undecaprenol (R10184)
* alpha-D-Ribose 1-methylphosphonate 5-triphosphate + H2O <=> alpha-D-Ribose 1-methylphosphonate 5-phosphate + Diphosphate (R10186)
* dIDP + H2O <=> 2'-Deoxyinosine 5'-phosphate + Orthophosphate (R10235)
* CDP-2,3-bis-(O-geranylgeranyl)-sn-glycerol + L-Serine <=> CMP + 2,3-Bis-(O-geranylgeranyl)-sn-glycero-1-phospho-L-serine (R10255)
* CDP-2,3-bis-(O-phytanyl)-sn-glycerol + L-Serine <=> CMP + 2,3-Bis-(O-phytanyl)-sn-glycero-1-phospho-L-serine (R10441)
* NDP + H2O <=> Nucleoside 5'-phosphate + Orthophosphate (R10442)
* Nucleoside triphosphate + 2 H2O <=> Nucleoside 5'-phosphate + 2 Orthophosphate (R10443)
* CDP-2,3-bis-(O-phytanyl)-sn-glycerol + 1D-myo-Inositol 3-phosphate <=> CMP + 1-Archaetidyl-1D-myo-inositol 3-phosphate (R10464)
* UDP-N-acetyl-D-galactosamine + di-trans,poly-cis-Undecaprenyl phosphate <=> UMP + N-Acetyl-alpha-D-galactosaminyl-diphospho-ditrans,octacis-undecaprenol (R10465)
* ATP + H2O + Tungstate <=> ADP + Orthophosphate + Tungstate (R10531)
* ATP + 1-Diphosinositol pentakisphosphate <=> ADP + 1D-myo-Inositol 1,5-bis(diphosphate) 2,3,4,6-tetrakisphosphate (R10548)
* FAD + [Protein]-L-threonine <=> [Protein]-FMN-L-Threonine + AMP (R10613)
* ATP + alpha-D-Man-(1->2)-alpha-D-Man-(1->2)-[alpha-D-Man-(1->3)-alpha-D-Man-(1->3)-alpha-D-Man-(1->2)-alpha-D-Man-(1->2)]n-alpha-D-Man-(1->3)-alpha-D-Man-(1->3)-alpha-D-Man-(1->3)-alpha-D-GlcNAc-diphospho-ditrans,octacis-undecaprenol <=> ADP + 3-O-Phospho-alpha-D-Man-(1->2)-alpha-D-Man-(1->2)-[alpha-D-Man-(1->3)-alpha-D-Man-(1->3)-alpha-D-Man-(1->2)-alpha-D-Man-(1->2)]n-alpha-D-Man-(1->3)-alpha-D-Man-(1->3)-alpha-D-Man-(1->3)-alpha-D-GlcNAc-diphospho-ditrans,octacis-undecaprenol (R10657)
* CTP + Phytol <=> CDP + Phytyl phosphate (R10659)
* ADP-5-ethyl-4-methylthiazole-2-carboxylate + H2O <=> 2-(2-Carboxy-4-methylthiazol-5-yl)ethyl phosphate + AMP (R10711)
* CoA + H2O <=> Pantetheine 4'-phosphate + Adenosine 3',5'-bisphosphate (R10747)
* (R)-Mevalonate + ATP <=> (R)-Mevalonate 3-phosphate + ADP (R10779)
* (R)-Mevalonate 3-phosphate + ATP <=> (R)-Mevalonate 3,5-bisphosphate + ADP (R10780)
* 5'-Triphospho-[mRNA] + H2O <=> (5')ppPur-mRNA + Orthophosphate (R10814)
* m7G(5')pppR-mRNA + H2O <=> N7-Methylguanosine 5'-diphosphate + 5'-Phospho-[mRNA] (R10815)
* 5'-Triphospho-[mRNA] + H2O <=> 5'-Phospho-[mRNA] + Diphosphate (R10816)
* LysW-L-glutamate + ATP <=> LysW-L-glutamyl 5-phosphate + ADP (R10930)
* ATP + HCO3- <=> ADP + Carboxyphosphate (R10948)
* ATP + 1-Phosphatidyl-D-myo-inositol <=> ADP + 1-Phosphatidyl-1D-myo-inositol 5-phosphate (R10951)
* ATP + 1D-myo-Inositol 1,3,4,5-tetrakisphosphate <=> ADP + 1D-myo-Inositol 1,3,4,5,6-pentakisphosphate (R10953)
* ATP + 6-Deoxy-6-sulfo-D-fructose <=> ADP + 6-Deoxy-6-sulfo-D-fructose 1-phosphate (R10970)
* N-Acetylmuramate + ATP <=> N-Acetylmuramic acid alpha-1-phosphate + ADP (R11024)
* N-Acetylmuramic acid alpha-1-phosphate + UTP <=> UDP-N-acetylmuramate + Diphosphate (R11025)
* [5-(Aminomethyl)furan-3-yl]methyl phosphate + ATP <=> [5-(Aminomethyl)furan-3-yl]methyl diphosphate + ADP (R11039)
* ATP + Protein-L-arginine <=> ADP + Protein N(omega)-phospho-L-arginine (R11090)
* NADH + H2O <=> AMP + NMNH (R11104)
* Adenosine-GDP-cobinamide + N1-(5-Phospho-alpha-D-ribosyl)-5,6-dimethylbenzimidazole <=> GMP + Adenosylcobalamin 5'-phosphate (R11174)
* ATP + (S)-4,5-Dihydroxypentane-2,3-dione <=> ADP + (4S)-4-Hydroxy-5-phosphooxypentane-2,3-dione (R11183)
* ATP + Acarbose <=> ADP + Acarbose 7IV-phosphate (R11184)
* ATP + 2-epi-5-epi-Valiolone <=> ADP + 2-epi-5-epi-Valiolone 7-phosphate (R11185)
* di-trans,poly-cis-Undecaprenyl diphosphate + KDO2-lipid A <=> di-trans,poly-cis-Undecaprenyl phosphate + KDO2-lipid A 1-diphosphate (R11186)
* 5'-Triphospho-[mRNA] + GDP <=> Diphosphate + G(5')pppPur-mRNA (R11203)
* GTP + Gentamicin C <=> GDP + Gentamicin C 2''-phosphate (R11229)
* 1-epi-Valienol 1-phosphate + Nucleoside triphosphate <=> NDP-1-epi-valienol + Diphosphate (R11237)
* 1,7-Diphospho-1-epi-valienol + Nucleoside triphosphate <=> NDP-1-epi-valienol 7-phosphate + Diphosphate (R11246)
* Thiamin diphosphate + ADP <=> Thiamin triphosphate + AMP (R11319)
* dTTP + H2O <=> dTMP + Diphosphate (R11323)
* GTP + Valienol 1-phosphate <=> Diphosphate + GDP-valienol (R11402)
* D-Mannose 1-phosphate <=> NDP-D-mannose (R11429)
* Geranyl diphosphate + H2O <=> Geranyl phosphate + Orthophosphate (R11551)
* ATP + D-Ribose 5-phosphate <=> Diphosphate + ADP-ribose (R11553)
* Phosphatidylethanolamine + KDO2-lipid A <=> Diacylglycerol + KDO2-lipid A 1-(2-aminoethyl diphosphate) (R11555)
* Phosphatidylethanolamine + KDO2-lipid A <=> Diacylglycerol + KDO2-lipid A 4'-(2-aminoethyl diphosphate) (R11556)
* Phosphatidylethanolamine + KDO2-lipid A 1-(2-aminoethyl diphosphate) <=> Diacylglycerol + KDO2-lipid A 1,4'-bis(2-aminoethyl diphosphate) (R11557)
* Molybdoenzyme molybdenum cofactor + GTP <=> Guanylyl molybdenum cofactor + Diphosphate (R11581)
* Molybdoenzyme molybdenum cofactor + CTP <=> Cytidylyl molybdenum cofactor + Diphosphate (R11582)
* ATP + D-Threonate <=> ADP + 4-Phospho-D-threonate (R11784)
* ATP + D-Erythronate <=> ADP + 4-Phospho-D-erythronate (R11803)
* ATP + 5-Fluorouridine monophosphate <=> ADP + 5-Fluorouridine diphosphate (R11891)
* ATP + 5-Fluorodeoxyuridine monophosphate <=> ADP + 5-Fluorodeoxyuridine diphosphate (R11892)
* ATP + 5-Fluorouridine diphosphate <=> ADP + 5-Fluorouridine triphosphate (R11894)
* ATP + 5-Fluorodeoxyuridine diphosphate <=> ADP + 5-Fluorodeoxyuridine triphosphate (R11895)
* 5-Fluorodeoxyuridine triphosphate + H2O <=> 5-Fluorodeoxyuridine monophosphate + Diphosphate (R11896)
* ATP + 4-Hydroxytryptamine <=> ADP + Norbaeocystin (R11933)
* ATP + L-Glutamine + H2O <=> AMP + Orthophosphate + N5-Phospho-L-glutamine (R11941)
* ATP + Rifampicin + H2O <=> AMP + 21-Phosphorifampicin + Orthophosphate (R11964)
* Deamino-NAD+ + HCO3- <=> AMP + Pyridinium-3,5-biscarboxylic acid mononucleotide (R12017)
* ATP + 5-Amino-1-(beta-D-ribosyl)imidazole <=> ADP + Aminoimidazole ribotide (R12245)
* ATP + Cytidine 5'-diphosphoramidate <=> ADP + Cytidine 3'-phospho-5'-diphosphoramidate (R12246)
* CTP + N5-Phospho-L-glutamine <=> Diphosphate + N5-(Cytidine 5'-diphosphoramidyl)-L-glutamine (R12247)
* 2-Hydroxyethylphosphonate + CTP <=> Cytidine 5'-{[hydroxy(2-hydroxyethyl)phosphonoyl]phosphate} + Diphosphate (R12498)
* Cytidine 5'-({hydroxy[(S)-2-hydroxypropyl]phosphonoyl}phosphate) + H2O <=> (S)-2-Hydroxypropylphosphonate + CMP (R12499)
* XTP + H2O <=> XDP + Orthophosphate (R12589)
* ADP + D-Glucosamine <=> AMP + D-Glucosamine 6-phosphate (R12594)
* 8-Oxo-GDP + H2O <=> 8-Oxo-GMP + Orthophosphate (R12595)
* GDP-glucose + D-Mannose 1-phosphate <=> D-Glucose 1-phosphate + GDP-mannose (R12607)
* GTP + Dephospho-CoA <=> GDP + CoA (R12608)
* Enolpyruvoyl-2-diphospho-5'-guanosine + 7,8-Didemethyl-8-hydroxy-5-deazariboflavin <=> GMP + Dehydro coenzyme F420-0 (R12648)
* 3-(D-Glyceryl)-diphospho-5'-guanosine + 7,8-Didemethyl-8-hydroxy-5-deazariboflavin <=> GMP + 3PG-factor 420-0 (R12649)
* ATP + D-Ribulose <=> ADP + D-Ribulose 1-phosphate (R12695)
* ATP + Levoglucosan + H2O <=> ADP + D-Glucose 6-phosphate (R12746)
* GTP + Polyphosphate <=> GDP + Polyphosphate (R12747)
* ATP + 1,6-Anhydro-N-acetyl-beta-muramate + H2O <=> ADP + N-Acetylmuramic acid 6-phosphate (R12755)
* ATP + Apulose <=> ADP + Apulose 4-phosphate (R12792)
* ATP + Fatty acid <=> ADP + Acyl phosphate (R12793)
* ATP + D-Arabinose <=> ADP + alpha-D-Arabinopyranose 1-phosphate (R12824)
* GTP + alpha-D-Arabinopyranose 1-phosphate <=> Diphosphate + GDP-D-arabinopyranose (R12825)
* dZMP + ATP <=> dZDP + ADP (R12852)
* dZDP + ATP <=> dZTP + ADP (R12853)
* Dimethylallyl diphosphate + H2O <=> Dimethylallyl phosphate + Orthophosphate (R12896)
* ATP + NAD+ <=> ADP + 3'-NADP+ (R12980)
* Isopentenyl diphosphate + H2O <=> Isopentenyl phosphate + Orthophosphate (R13127)
* Phosphonic acid + AMP + NAD+ <=> ADP + NADH + H+ (R13633)

## Pathways
* Pentose phosphate pathway (rn00030)
* Pentose and glucuronate interconversions (rn00040)
* Fructose and mannose metabolism (rn00051)
* Galactose metabolism (rn00052)
* Ascorbate and aldarate metabolism (rn00053)
* Purine metabolism (rn00230)
* Pyrimidine metabolism (rn00240)
* Carbapenem biosynthesis (rn00332)
* Histidine metabolism (rn00340)
* Phosphonate and phosphinate metabolism (rn00440)
* Starch and sucrose metabolism (rn00500)
* N-Glycan biosynthesis (rn00510)
* Mannose type O-glycan biosynthesis (rn00515)
* Amino sugar and nucleotide sugar metabolism (rn00520)
* Streptomycin biosynthesis (rn00521)
* Polyketide sugar unit biosynthesis (rn00523)
* Acarbose and validamycin biosynthesis (rn00525)
* Lipopolysaccharide biosynthesis (rn00540)
* Biosynthesis of various nucleotide sugars (rn00541)
* Peptidoglycan biosynthesis (rn00550)
* Teichoic acid biosynthesis (rn00552)
* Glycerolipid metabolism (rn00561)
* Inositol phosphate metabolism (rn00562)
* Glycerophospholipid metabolism (rn00564)
* Sulfoquinovose metabolism (rn00566)
* Methane metabolism (rn00680)
* Thiamine metabolism (rn00730)
* Riboflavin metabolism (rn00740)
* Nicotinate and nicotinamide metabolism (rn00760)
* Pantothenate and CoA biosynthesis (rn00770)
* Folate biosynthesis (rn00790)
* Porphyrin metabolism (rn00860)
* Terpenoid backbone biosynthesis (rn00900)
* Monoterpenoid biosynthesis (rn00902)
* Zeatin biosynthesis (rn00908)
* Drug metabolism - other enzymes (rn00983)
* Biosynthesis of various antibiotics (rn00998)
* Biosynthesis of enediyne antibiotics (rn01059)
* Metabolic pathways (rn01100)
* Biosynthesis of secondary metabolites (rn01110)
* Microbial metabolism in diverse environments (rn01120)
* Biosynthesis of amino acids (rn01230)
* Nucleotide metabolism (rn01232)
* Biosynthesis of cofactors (rn01240)
* Biosynthesis of nucleotide sugars (rn01250)

## Orthologs
* nitrogenase delta subunit [EC:1.18.6.1] (K00531)
* hexokinase [EC:2.7.1.1] (K00844)
